Candidate Homo sapiens genes, from OCR of the figure and alias matching: APC, GSK3B, CTNNB1

Caption: Schematic diagram showing the crosstalk and interplay of ROS with Wnt.
Paper: ROS-Influenced Regulatory Cross-Talk With Wnt Signaling Pathway During Perinatal Development. Sharmistha Chatterjee, et al. Front Mol Biosci. 2022;9:889719. PMC9061994, F4
Pathway figure: ROS-Influenced Regulatory Cross-Talk With Wnt Signaling Pathway During Perinatal Development
